hexabromodiphenyl ether 154
organism not stated, Comparative Toxicogenomics Database, MeSH C533761

Interactions in context:
- hexabromodiphenyl ether 154 metabolite binds to and results in increased activity of THRB protein (PMID 20439171)
